Pathway figure: E4orf4-induced cell death in normal Drosophila tissues
Paper: E4orf4 induces PP2A- and Src-dependent cell death in Drosophila melanogaster and at the same time inhibits classic apoptosis pathways. Antonina Pechkovsky, et al. Proc Natl Acad Sci U S A. 2013 May 7;110(19):E1724-E1733. PMC3651459, F8
Automatic matches of the figure's words to Drosophila melanogaster gene names (unchecked): bsk, puc, rpr, hid, Low

Caption: Model of E4orf4-induced cell death in normal Drosophila tissues. E4orf4 in collaboration with PP2A and Src induces caspase-dependent and -independent types of cell death. At the same time it also inhibits rpr, hid, and grim (RHD)-induced apoptosis, although its direct target in this pathway is not currently known. E4orf4 also inhibits JNK-induced cell death downstream of Hep. Inhibition of JNK signaling enhances E4orf4-induced cell death. These features of cell killing by E4orf4 indicate that it is a unique form of cell death, distinct from RHD- or JNK-induced death signaling. As a result of combined activation and inhibition of cell death, E4orf4 induces minor damage to normal tissues. Discontinuous arrows represent a weak effect.
